Organism: Homo sapiens

Ligands in cell-cell communication lists:
- NECTIN2 (Nectin-2): listed by Baccin 2019 (via LIANA), CellChatDB (via LIANA), CellChatDB v2, ConnectomeDB2025, ICELLNET (via LIANA), ICELLNET v2, LIANA consensus, LRdb, NicheNet v1, NicheNet v2, OmniPath ligrecextra, connectomeDB2020; NECTIN signalling; cell-cell contact; KEGG: hsa04514; Checkpoint: Nectin; plasma membrane ligand; stimulation; PMID 27192565, 15607800, 15039383, 30888046, 12913096, 21982860, 15536144
- PVR (Poliovirus receptor): listed by CellChatDB (via LIANA), CellChatDB v2, CellPhoneDB (via LIANA), CellPhoneDB v5, ConnectomeDB2025, ICELLNET (via LIANA), ICELLNET v2, LRdb, NicheNet v1, NicheNet v2, OmniPath ligrecextra, connectomeDB2020; PVR signalling; cell-cell contact; KEGG: hsa04514; Signaling by Poliovirus receptor; ligand-receptor; Checkpoint: Nectin; plasma membrane; secreted ligand; stimulation; PMID 15607800, 24440149, 15034010, 24658051, 30591568, 12913096, 21982860, 31253644, 33670993
- ITGB2 (Integrin beta-2): listed by CellChatDB (via LIANA), LIANA consensus, NicheNet v1, NicheNet v2
- ITGAL (Integrin alpha-L): listed by NicheNet v1, NicheNet v2
- MCAM (Cell surface glycoprotein MUC18): listed by Cellinker (via LIANA), NicheNet v2
- ITGAL+ITGB2: listed by Baccin 2019 (via LIANA)
- TIGIT (T-cell immunoreceptor with Ig and ITIM domains): listed by NicheNet v1; predicted

Receptor: CD226
Protein name: CD226 antigen